# human milk oligosaccharide degradation locus of Roseburia hominis DSM 16839 (PUL0608)

Experimentally studied polysaccharide utilization locus (dbCAN-PUL).
Substrate: human milk oligosaccharide
Direction: degradation
Organism: Roseburia hominis DSM 16839
Genome: NC_015977.1, 885483-897323
Loci: RHOM_RS04015-RHOM_RS04055 (RHOM_04090-RHOM_04130)
Evidence: enzyme activity assay, clone and expression, liquid chromatography and mass spectrometry, thin layer chromatography, MALDI-TOF/MS
PMID: 32620774
CAZyme families: GH112,GH136
Paper: Butyrate producing colonic Clostridiales metabolise human milk oligosaccharides and cross feed on mucin via conserved pathways. 32620774, Nat Commun. 2020 Jul 3;11(1):3285. doi: 10.1038/s41467-020-17075-x.

The early life human gut microbiota exerts life-long health effects on the host, but the mechanisms underpinning its assembly remain elusive. Particularly, the early colonization of Clostridiales from the Roseburia-Eubacterium group, associated with protection from colorectal cancer, immune- and metabolic disorders is enigmatic. Here, we describe catabolic pathways that support the growth of Roseburia and Eubacterium members on distinct human milk oligosaccharides (HMOs). The HMO pathways, which include enzymes with a previously unknown structural fold and specificity, were upregulated together with additional glycan-utilization loci during growth on selected HMOs and in co-cultures with Akkermansia muciniphila on mucin, suggesting an additional role in enabling cross-feeding and access to mucin O-glycans. Analyses of 4599 Roseburia genomes underscored the preponderance and diversity of the HMO utilization loci within the genus. The catabolism of HMOs by butyrate-producing Clostridiales may contribute to the competitiveness of this group during the weaning-triggered maturation of the microbiota.

Genes in order:

RHOM_RS04015, 1-867 (-): transcription factor, HTH_AraC,HTH_AraC,DBD-SUPERFAMILY + 0036286,DBD-SUPERFAMILY + 0035607
RHOM_RS04020, 1297-2661 (+): transporter, TC 3.A.1.1.4
RHOM_RS04025, 2826-3704 (+): transporter, TC 3.A.1.1.4
RHOM_RS04030, 3775-4503 (+): transporter, TC 3.A.1.1.4
RHOM_RS04035, 4500-4940 (+): hypothetical protein
RHOM_RS04040, 4891-6192 (+): CAZyme, GH136
RHOM_RS04045 (gnpA), 6238-8400 (+): CAZyme, GH112
RHOM_RS04050, 8424-10022 (-): transcription factor, HTH_AraC,HTH_AraC,DBD-SUPERFAMILY + 0035607,DBD-SUPERFAMILY + 0035607
RHOM_RS04055, 10066-11841 (-): transporter, TC 8.A.59.2.1